GUCY1B2: pathway-derived functional interactions
Reactome functional interaction network. Organism: Homo sapiens.

GUCY1B2 is functionally linked, without direction, to [same complex, same reaction] GUCY1A1, GUCY1A2.
GUCY1B2 is functionally linked, without direction, to [same reaction] GUCY1B1.